Thiazoles
Rattus norvegicus, Comparative Toxicogenomics Database, MeSH D013844

Thiazoles results in increased expression of mRNA:
- Ephx1, Gsta2, Gsta3, Gstm1, Gsta5, Gstm2 (PMID 8951341)

Thiazoles results in increased expression of protein:
- Gsta2, Gsta3, Gstm1, Gstm2 (PMID 8951341)

Thiazoles analog results in decreased activity of protein:
- Slc1a5 (PMID 23010140)

Interactions in context:
- [Thiazoles co-treated with ciprofibrate] results in increased expression of CYP2E1 protein (PMID 7587954)
- [Thiazoles analog binds to indoline analog] promotes the reaction [PHLDA3 protein promotes the reaction [[Oxygen deficiency co-treated with Oxygen] results in increased expression of IL1B protein]] (PMID 34351043)
- [Thiazoles analog binds to indoline analog] promotes the reaction [PHLDA3 protein promotes the reaction [[Oxygen deficiency co-treated with Oxygen] results in increased expression of IL6 protein]] (PMID 34351043)
- [Thiazoles analog binds to indoline analog] inhibits the reaction [SESN2 protein promotes the reaction [Hydrogen Peroxide results in increased activity of NFE2L2 protein]] (PMID 32275923)
- [Thiazoles analog binds to indoline analog] promotes the reaction [PHLDA3 protein inhibits the reaction [[Oxygen deficiency co-treated with Oxygen] results in increased expression of and affects the localization of and results in increased activity of NFE2L2 protein]] (PMID 34351043)
- [Thiazoles analog binds to indoline analog] which results in decreased activity of NFE2L2 protein (PMID 32275923, 34351043)
- [Thiazoles analog binds to indoline analog] promotes the reaction [PHLDA3 protein promotes the reaction [[Oxygen deficiency co-treated with Oxygen] results in increased expression of TNF protein]] (PMID 34351043)
- Dithioerythritol inhibits the reaction [Thiazoles analog results in decreased activity of SLC1A5 protein] (PMID 23010140)

Effects on cell and tissue processes:
- [Thiazoles analog binds to indoline analog] inhibits the reaction [SESN2 protein inhibits the reaction [Hydrogen Peroxide results in increased positive regulation of apoptotic process]], in Retinal Ganglion Cells, Cells, Cultured (PMID 32275923)
- [Thiazoles analog binds to indoline analog] promotes the reaction [Hydrogen Peroxide results in increased positive regulation of apoptotic process], in Retinal Ganglion Cells, Cells, Cultured (PMID 32275923)
- [Thiazoles analog binds to indoline analog] promotes the reaction [PHLDA3 protein promotes the reaction [[Oxygen deficiency co-treated with Oxygen] results in increased positive regulation of apoptotic process]], in Myocytes, Cardiac (PMID 34351043)
- [Thiazoles analog binds to indoline analog] promotes the reaction [PHLDA3 protein inhibits the reaction [[Oxygen deficiency co-treated with Oxygen] results in increased positive regulation of protein localization to nucleus]], in Myocytes, Cardiac (PMID 34351043)
- [Thiazoles analog binds to indoline analog] promotes the reaction [PHLDA3 protein inhibits the reaction [[[Oxygen deficiency co-treated with Oxygen] results in increased positive regulation of protein localization to nucleus] which affects the localization of NFE2L2 protein]], in Myocytes, Cardiac (PMID 34351043)
- [Thiazoles analog binds to indoline analog] inhibits the reaction [SESN2 protein inhibits the reaction [Hydrogen Peroxide results in increased positive regulation of reactive oxygen species biosynthetic process]], in Retinal Ganglion Cells, Cells, Cultured (PMID 32275923)
- [Thiazoles analog binds to indoline analog] promotes the reaction [Hydrogen Peroxide results in increased positive regulation of reactive oxygen species biosynthetic process], in Retinal Ganglion Cells, Cells, Cultured (PMID 32275923)
- [Thiazoles analog binds to indoline analog] promotes the reaction [PHLDA3 protein promotes the reaction [[Oxygen deficiency co-treated with Oxygen] results in increased positive regulation of reactive oxygen species biosynthetic process]], in Myocytes, Cardiac (PMID 34351043)
